# 3'-phosphoadenylylsulfate:quercetin-3-sulfate 4'-sulfotransferase
KEGG reaction R02633

[Equation]
3'-Phosphoadenylyl sulfate + Quercetin 3-sulfate <=> Adenosine 3',5'-bisphosphate + Quercetin 3,4'-bissulfate

[Compounds]
- 3'-Phosphoadenylyl sulfate (C00053, C10H15N5O13P2S)
- Adenosine 3',5'-bisphosphate (C00054, C10H15N5O10P2)
- Quercetin 3-sulfate (C00616, C15H10O10S)
- Quercetin 3,4'-bissulfate (C01156, C15H10O13S2)

[Substrate-product pairs]
- 3'-Phosphoadenylyl sulfate / Adenosine 3',5'-bisphosphate (RC00007)
- Quercetin 3-sulfate / Quercetin 3,4'-bissulfate (RC00128)

[Pathways]
- Flavone and flavonol biosynthesis (map00944)

[Enzymes]
- quercetin-3-sulfate 4'-sulfotransferase (EC 2.8.2.27)

[Orthologs]
- flavonol 4'-sulfotransferase (K13271)

[Comment]
- quercetin-3-sulfate 4'-sulfotransferase

[Cross-references]
- RHEA: 17208
